Reaction: beta-D-Mannosylphosphodecaprenol + 1,6-alpha-D-Mannosyloligosaccharide(n) <=> Decaprenol phosphate + 1,6-alpha-D-Mannosyloligosaccharide(n+1)
KEGG reaction R06074

Equation:
beta-D-Mannosylphosphodecaprenol + 1,6-alpha-D-Mannosyloligosaccharide(n) <=> Decaprenol phosphate + 1,6-alpha-D-Mannosyloligosaccharide(n+1)

Compounds:
* Decaprenol phosphate (C02970, C50H83O4P)
* beta-D-Mannosylphosphodecaprenol (C04150, C56H93O9P)

Enzymes:
* beta-mannosylphosphodecaprenol---mannooligosaccharide 6-mannosyltransferase (EC 2.4.1.199)

Comment:
* Same as: R06046
